lymphangiogenesis enabled by vascular endothelial growth factor receptor 3
GO-CAM causal activity model. Organism: Danio rerio.
Gene products: dll4

Activities:
1. activity of vascular endothelial growth factor receptor 3 [genetic interaction: PMID 33677657]
   is causally upstream of, positive effect (+) lymphangiogenesis [genetic interaction: PMID 33677657]

2. activity of dll4 [genetic interaction: PMID 33677657]
   is causally upstream of or within venous blood vessel morphogenesis [genetic interaction: PMID 33677657]